Organism: Homo sapiens
Source: PhosphoSitePlus regulatory sites

Modified sites with a known effect (8):
- S391 phosphorylation: RSSMNNGsPTALSGS | function: activity, induced | process: cytoskeletal reorganization | note: membrane blebbing | PMID 16862148
- S402 phosphorylation: LSGSKTNsPKNSVHK | function: activity, induced | process: cytoskeletal reorganization | note: membrane blebbing | PMID 16862148
- S413 phosphorylation: SVHKLDVsRSPPLMV | function: activity, induced | process: cytoskeletal reorganization | note: membrane blebbing | PMID 16862148
- S415 phosphorylation: HKLDVSRsPPLMVKK | function: activity, induced | process: cytoskeletal reorganization | note: membrane blebbing | PMID 16862148
- S437 phosphorylation: SGIVTNGsFSSSNAE | function: activity, induced | process: cytoskeletal reorganization | note: membrane blebbing | PMID 16862148
- T452 phosphorylation: GLEKTQTtPNGSLQA | function: activity, induced | process: cytoskeletal reorganization | note: membrane blebbing | PMID 16862148
- S621 phosphorylation: RSVGGRSsRATSSSD | function: intracellular localization | process: carcinogenesis, induced; cell motility, induced | PMID 38426123
- S625 phosphorylation: GRSSRATsSSDNSET | function: intracellular localization; phosphorylation | process: carcinogenesis, induced; cell motility, induced | PMID 38426123

Protein: ARHGAP24 (Rho GTPase activating protein 24)
Protein type: GAP; GAP, Rac/Rho; Motility/polarity/chemotaxis
UniProt: Q8N264
